Pathway: dTTP biosynthesis
Organism: Shigella boydii serotype 4 (strain Sb227)

Class: Pyrimidine metabolism

Member: Thymidylate synthase, gene thyA (SBO_2719), UniProt Q31XG0, EC 2.1.1.45
  dUMP + (6R)-5,10-methylene-5,6,7,8-tetrahydrofolate = 7,8-dihydrofolate + dTMP [RHEA:12104]
  Location: Cytoplasm
  Function: Catalyzes the reductive methylation of 2'-deoxyuridine-5'-monophosphate (dUMP) to 2'-deoxythymidine-5'-monophosphate (dTMP) while utilizing 5,10-methylenetetrahydrofolate (mTHF) as the methyl donor and reductant in the reaction, yielding dihydrofolate (DHF) as a by-product. This enzymatic reaction provides an intracellular de novo source of dTMP, an essential precursor for DNA biosynthesis.
  Evidence for the pathway: by sequence model
